# Sensor protein torS (torS, b0993, UniProt P39453)

Organism: Escherichia coli K-12 MG1655
EC: 2.7.13.3
Location: Cell inner membrane; Multi-pass membrane protein
General function: Signal transduction mechanisms
Specific function: Member of the two-component regulatory system torS/torR involved in the anaerobic utilization of trimethylamine-N-oxide (TMAO). Detects the presence of TMAO in the medium and, in response, activates torR via a four-step phosphorelay. When TMAO is removed, torS can dephosphorylate torR, probably by a reverse phosphorelay involving His-860 and Asp-733